2-Acyl-sn-glycero-3-phosphoglycerol tetradecanoyl (cpd15344) in ModelSEED biochemistry

formula C20H40O9P, charge -1, mass 455.0

BiGG 2agpg140

Formed in:
- 2-Acyl-sn-glycero-3-phosphoglycerol tetradecanoyl [outside] <=> 2-Acyl-sn-glycero-3-phosphoglycerol tetradecanoyl [inside] (rxn07954)
- H2O + Phosphatidylglycerol ditetradecanoyl <=> H+ + Myristic acid + 2-Acyl-sn-glycero-3-phosphoglycerol tetradecanoyl (rxn09138, EC 3.1.1.32)
Consumed in:
- ATP + Myristic acid + 2-Acyl-sn-glycero-3-phosphoglycerol tetradecanoyl <=> PPi + AMP + Phosphatidylglycerol ditetradecanoyl (rxn07961, EC 2.3.1.40)
- 2-Acyl-sn-glycero-3-phosphoglycerol tetradecanoyl + Phosphatidylglycerol ditetradecanoyl <=> Glycerophosphoglycerol + acyl phosphatidylglycerol tetradecanoyl (rxn08832)
- H2O + 2-Acyl-sn-glycero-3-phosphoglycerol tetradecanoyl <=> H+ + Glycerophosphoglycerol + Myristic acid (rxn08846, EC 3.1.1.5)